Organism: Bacillus cereus (strain B4264)

Sub-pathway: S-adenosyl-L-methionine from L-methionine
Step 1 of 1: S-adenosylmethionine synthase, gene metK (BCB4264_A4877), UniProt B7H9C7, EC 2.5.1.6
  L-methionine + ATP + H2O = S-adenosyl-L-methionine + phosphate + diphosphate [RHEA:21080]
  Cofactors: Mg(2+), K(+)
  Location: Cytoplasm
  Function: Catalyzes the formation of S-adenosylmethionine (AdoMet) from methionine and ATP. The overall synthetic reaction is composed of two sequential steps, AdoMet formation and the subsequent tripolyphosphate hydrolysis which occurs prior to release of AdoMet from the enzyme.
  Evidence for the pathway: by sequence model

Pathway: S-adenosyl-L-methionine biosynthesis (amino-acid biosynthesis) in Bacillus cereus (strain B4264).
